Riboflavin biosynthesis in Bartonella tribocorum (strain DSM 28219 / CCUG 45778 / CIP 105476 / IBS 506)

Class: Cofactor biosynthesis

Sub-pathway: riboflavin from 2-hydroxy-3-oxobutyl phosphate and 5-amino-6-(D-ribitylamino)uracil
Step 1 of 2: 6,7-dimethyl-8-ribityllumazine synthase, gene ribH (BT_1314), UniProt A9IVC0, EC 2.5.1.78
  (2S)-2-hydroxy-3-oxobutyl phosphate + 5-amino-6-(D-ribitylamino)uracil = 6,7-dimethyl-8-(1-D-ribityl)lumazine + phosphate + 2 H2O + H(+) [RHEA:26152]
  Evidence for the pathway: by sequence model
